MIR4451 (Homo sapiens): relations recorded in Comparative Toxicogenomics Database

MIR4451 is affected by chromium(6+) [PMID 35101437].